a fatty acyl-CoA + glycine = an N-(fatty acyl)-glycine + CoA + H(+)
Rhea reaction RHEA:64244

Left side:
- a fatty acyl-CoA [fatty acyl-CoA(4−)]: CHEBI:77636; formula C22H31N7O17P3SR, charge -4; SMILES *C(=O)SCCNC(=O)CCNC(=O)[C@H](O)C(C)(C)COP(=O)([O-])OP(=O)([O-])OC[C@H]1O[C@@H](n2cnc3c(N)ncnc32)[C@H](O)[C@@H]1OP(=O)([O-])[O-]
- glycine [glycine zwitterion]: CHEBI:57305; formula C2H5NO2, charge 0; SMILES [NH3+]CC(=O)[O-]
Right side:
- an N-(fatty acyl)-glycine [N-(fatty acyl)-glycine(1−)]: CHEBI:149742; formula C3H3NO3R, charge -1; SMILES *C(=O)NCC(=O)[O-]
- CoA [coenzyme A(4−)]: CHEBI:57287; formula C21H32N7O16P3S, charge -4; SMILES CC(C)(COP(=O)([O-])OP(=O)([O-])OC[C@H]1O[C@@H](n2cnc3c(N)ncnc32)[C@H](O)[C@@H]1OP(=O)([O-])[O-])[C@@H](O)C(=O)NCCC(=O)NCCS
- H(+) [hydron]: CHEBI:15378; formula H, charge 1; SMILES [H+]
Reaction SMILES (left to right): *C(=O)SCCNC(=O)CCNC(=O)[C@H](O)C(C)(C)COP(=O)([O-])OP(=O)([O-])OC[C@H]1O[C@@H](N2C=NC3=C2N=CN=C3N)[C@H](O)[C@@H]1OP(=O)([O-])[O-].[NH3+]CC(=O)[O-]>>*C(=O)NCC(=O)[O-].CC(C)(COP(=O)([O-])OP(=O)([O-])OC[C@H]1O[C@@H](N2C=NC3=C2N=CN=C3N)[C@H](O)[C@@H]1OP(=O)([O-])[O-])[C@@H](O)C(=O)NCCC(=O)NCCS.[H+]
Status: approved, chemically balanced.
Gene Ontology function: GO:0047961 glycine N-acyltransferase activity
Specific form of: an acyl-CoA + glycine = an N-acylglycine + CoA + H(+) (RHEA:19869)
General form of 15 reaction(s):
- hexacosanoyl-CoA + glycine = N-hexacosanoylglycine + CoA + H(+) (RHEA:49772)
- docosanoyl-CoA + glycine = N-docosanoylglycine + CoA + H(+) (RHEA:49780)
- eicosanoyl-CoA + glycine = N-eicosanoylglycinate + CoA + H(+) (RHEA:49792)
- (9Z)-octadecenoyl-CoA + glycine = N-(9Z-octadecenoyl)glycine + CoA + H(+) (RHEA:51272)
- (5Z,8Z,11Z,14Z)-eicosatetraenoyl-CoA + glycine = N-(5Z,8Z,11Z,14Z)-eicosatetraenoyl-glycine + CoA + H(+) (RHEA:51364)
- octadecanoyl-CoA + glycine = N-octadecanoylglycine + CoA + H(+) (RHEA:51368)
- (9Z)-hexadecenoyl-CoA + glycine = N-(9Z-hexadecenoyl)-glycine + CoA + H(+) (RHEA:51372)
- hexadecanoyl-CoA + glycine = N-hexadecanoylglycine + CoA + H(+) (RHEA:58536)
- octanoyl-CoA + glycine = N-octanoylglycine + CoA + H(+) (RHEA:64240)
- decanoyl-CoA + glycine = N-decanoylglycine + CoA + H(+) (RHEA:64248)
- tetradecanoyl-CoA + glycine = N-tetradecanoylglycine + CoA + H(+) (RHEA:64252)
- dodecanoyl-CoA + glycine = N-dodecanoylglycine + CoA + H(+) (RHEA:64256)
- (9Z,12Z)-octadecadienoyl-CoA + glycine = N-(9Z,12Z-octadecadienoyl)-glycine + CoA + H(+) (RHEA:64260)
- butanoyl-CoA + glycine = N-butanoylglycine + CoA + H(+) (RHEA:86783)
- hexanoyl-CoA + glycine = N-hexanoylglycine + CoA + H(+) (RHEA:86787)

Enzymes curated in Swiss-Prot (1 proteins, 1 organisms):
- Homo sapiens (Human): GLYATL2, Glycine N-acyltransferase-like protein 2 (Q8WU03; experimental; PMID:20305126)

Literature: PMID:20305126
